NOG (noggin)
Signalling relations curated in SPIKE. Organism: Homo sapiens.

- Interacts with: BMP2 [PMID 19804412]; BMP7 (Y2H) [PMID 17145710]